lycopadiene biosynthesis (MetaCyc pathway; reactions matched in BKMS-react)

1. 2 geranylgeranyl diphosphate = diphosphate + prephytoene diphosphate
   enzyme: lycopaoctaene synthase (EC 2.5.1.148); 15-cis-phytoene synthase (EC 2.5.1.32) [Arabidopsis thaliana PSY1]
   note: a part of multi-step reaction (see R07916, R02065+R07270)   subsequently R07270   a part of multi-step reaction (see R10177, R02065+R04218)   a part of multi-step reaction (see R12281, R02065+R12280); natural substrates
   ids: KEGG R02065; MetaCyc 2.5.1.32-RXN; SABIO-RK 2081; BRENDA BR47500
2. lycopaoctaene + reduced two electron carrier = (2E6E,10E,14E,18E,22E)-lycopahexaene + oxidized electron carrier
   enzyme: no enzyme assigned
   note: natural substrates, generic
   ids: MetaCyc RXN-19157
3. (2E6E,10E,14E,18E,22E)-lycopahexaene + reduced two electron carrier = (2E,6E,10E,14E,18E)-lycopapentaene + oxidized electron carrier
   enzyme: no enzyme assigned
   note: natural substrates, generic
   ids: MetaCyc RXN-19161
4. (2E,6E,10E,14E,18E)-lycopapentaene + reduced two electron carrier = (2E,10E,14E,18E)-lycopatetraene + oxidized electron carrier
   enzyme: no enzyme assigned
   note: natural substrates, generic
   ids: MetaCyc RXN-19162
5. (2E,10E,14E,18E)-lycopatetraene + reduced two electron carrier = (2E,14E,18E)-lycopatriene + oxidized electron carrier
   enzyme: no enzyme assigned
   note: natural substrates, generic
   ids: MetaCyc RXN-19163
6. (2E,14E,18E)-lycopatriene + reduced two electron carrier = (14E,18E)-lycopadiene + oxidized electron carrier
   enzyme: no enzyme assigned
   note: natural substrates, generic
   ids: MetaCyc RXN-19164
7. prephytoene diphosphate + NADPH + H+ = lycopaoctaene + diphosphate + NADP+
   enzyme: lycopaoctaene synthase (EC 2.5.1.148); no enzyme assigned
   note: natural substrates
   ids: MetaCyc RXN-19159; BRENDA BR52586
Gene names in square brackets are Swiss-Prot proteins with that EC number.